TRIM52: innate immunity interactions
Curated in InnateDB. Organism: Homo sapiens.

APP interacts with TRIM52 (physical association). protein array, PMID 21832049